Type: protein
Organism: Homo sapiens

Curated causal relations that act on it:
- EGFR (Epidermal growth factor receptor) up-regulates the activity of [this protein] by phosphorylation at Tyr283 (RQGSSDIySTPEGKL), Tyr219 (DGSDHPYyNSIPSKM), Tyr301 (PTGEAPTyVNTQQIP), Tyr218 (GDGSDHPyYNSIPSK).
  Evidence (PMID 11791173; in vitro; done): We also obtained tryptic phosphopeptide maps of N-Shc protein phosphorylated in vitro by other tyrosine kinases, TrkB, v-Src and EGFR. The overall patterns of the phosphopeptide maps generated by these tyrosine kinases were similar, although there were some differences among these maps (Figure 4a–d).We performed phosphopeptide mapping analysis using GST-fused N-Shc protein, and found that N-Shc phosphorylated by TrkA in vitro was resolved into at least seven phosphopeptides (Y1 through Y7, Figure 4a). Phosphopeptide mapping revealed that N-Shc has novel tyrosine-phosphorylation sites at Y259/Y260 and Y286; in vivo-phosphorylation of these tyrosines was demonstrated by site-specific anti-pTyr antibodies. Phosphorylated Y286 bound to several proteins, of which one was Crk. The pY221/pY222 site, corresponding to one of the Grb2-binding sites of Shc, also preferentially bound to Crk. The phosphorylation-dependent interaction between N-Shc and Crk was demonstrated in vitro and in vivo.
- NTRK1 (High affinity nerve growth factor receptor) up-regulates the activity of [this protein] by phosphorylation at Tyr283 (RQGSSDIySTPEGKL), Tyr301 (PTGEAPTyVNTQQIP), Tyr219 (DGSDHPYyNSIPSKM), Tyr218 (GDGSDHPyYNSIPSK).
  Evidence (PMID 11791173; in vitro; done): We also obtained tryptic phosphopeptide maps of N-Shc protein phosphorylated in vitro by other tyrosine kinases, TrkB, v-Src and EGFR. The overall patterns of the phosphopeptide maps generated by these tyrosine kinases were similar, although there were some differences among these maps (Figure 4a–d).We performed phosphopeptide mapping analysis using GST-fused N-Shc protein, and found that N-Shc phosphorylated by TrkA in vitro was resolved into at least seven phosphopeptides (Y1 through Y7, Figure 4a). Phosphopeptide mapping revealed that N-Shc has novel tyrosine-phosphorylation sites at Y259/Y260 and Y286; in vivo-phosphorylation of these tyrosines was demonstrated by site-specific anti-pTyr antibodies. Phosphorylated Y286 bound to several proteins, of which one was Crk. The pY221/pY222 site, corresponding to one of the Grb2-binding sites of Shc, also preferentially bound to Crk. The phosphorylation-dependent interaction between N-Shc and Crk was demonstrated in vitro and in vivo.
- NTRK2 (BDNF/NT-3 growth factors receptor) up-regulates the activity of [this protein] by phosphorylation at Tyr218 (GDGSDHPyYNSIPSK), Tyr301 (PTGEAPTyVNTQQIP), Tyr283 (RQGSSDIySTPEGKL), Tyr219 (DGSDHPYyNSIPSKM).
  Evidence (PMID 11791173; in vitro; done): We also obtained tryptic phosphopeptide maps of N-Shc protein phosphorylated in vitro by other tyrosine kinases, TrkB, v-Src and EGFR. The overall patterns of the phosphopeptide maps generated by these tyrosine kinases were similar, although there were some differences among these maps (Figure 4a–d).We performed phosphopeptide mapping analysis using GST-fused N-Shc protein, and found that N-Shc phosphorylated by TrkA in vitro was resolved into at least seven phosphopeptides (Y1 through Y7, Figure 4a). Phosphopeptide mapping revealed that N-Shc has novel tyrosine-phosphorylation sites at Y259/Y260 and Y286; in vivo-phosphorylation of these tyrosines was demonstrated by site-specific anti-pTyr antibodies. Phosphorylated Y286 bound to several proteins, of which one was Crk. The pY221/pY222 site, corresponding to one of the Grb2-binding sites of Shc, also preferentially bound to Crk. The phosphorylation-dependent interaction between N-Shc and Crk was demonstrated in vitro and in vivo.
- SRC (Proto-oncogene tyrosine-protein kinase Src) up-regulates the activity of [this protein] by phosphorylation at Tyr301 (PTGEAPTyVNTQQIP), Tyr219 (DGSDHPYyNSIPSKM), Tyr283 (RQGSSDIySTPEGKL), Tyr218 (GDGSDHPyYNSIPSK).
  Evidence (PMID 11791173; in vitro; done): We also obtained tryptic phosphopeptide maps of N-Shc protein phosphorylated in vitro by other tyrosine kinases, TrkB, v-Src and EGFR. The overall patterns of the phosphopeptide maps generated by these tyrosine kinases were similar, although there were some differences among these maps (Figure 4a–d).We performed phosphopeptide mapping analysis using GST-fused N-Shc protein, and found that N-Shc phosphorylated by TrkA in vitro was resolved into at least seven phosphopeptides (Y1 through Y7, Figure 4a). Phosphopeptide mapping revealed that N-Shc has novel tyrosine-phosphorylation sites at Y259/Y260 and Y286; in vivo-phosphorylation of these tyrosines was demonstrated by site-specific anti-pTyr antibodies. Phosphorylated Y286 bound to several proteins, of which one was Crk. The pY221/pY222 site, corresponding to one of the Grb2-binding sites of Shc, also preferentially bound to Crk. The phosphorylation-dependent interaction between N-Shc and Crk was demonstrated in vitro and in vivo.

Regulated entity: SHC3
Identifier: Q92529-2
Protein name: SHC-transforming protein 3